fbxl15 (ZFIN:ZDB-GENE-040426-2440)
GO-CAM causal activity model. Organism: Danio rerio.

Annotated activities:
- fbxl15 acts causally upstream of or within dorsal/ventral pattern formation [mutant phenotype: PMID 21572392]